MicroRNA-877-5p
Type: microRNA
Organism: Homo sapiens
Identifier: URS00005240FD_9606

Targets:
MicroRNA-877-5p (microRNA) destabilizes EIF4G2 by post transcriptional regulation. PMID 38342889